MNXR202712: reaction in the MetaNetX namespace

Reaction: CMP (MNXM1103302) + a globoside DSGG (d18:1(4E)) (MNXM742403) = CMP-N-acetyl-beta-neuraminate (MNXM1103953) + a globoside MSGG (d18:1(4E)) (MNXM13384)
Not balanced or not checked.
Compounds:
- CMP (MNXM1103302; chebi:60377), C9H12N3O8P, charge -2, SMILES NC1=NC(=O)N([C@@H]2O[C@H](COP(=O)([O-])[O-])[C@@H](O)[C@H]2O)C=C1
- a globoside DSGG (d18:1(4E)) (MNXM742403; chebi:140721), C73H121N4O44*, charge -2, SMILES [*]C(=O)N[C@@H](CO[C@@H]1O[C@H](CO)[C@@H](O[C@@H]2O[C@H](CO)[C@H](O[C@H]3O[C@H](CO)[C@H](O)[C@H](O[C@@H]4O[C@H](CO[C@]5(C(=O)[O-])C[C@H](O)[C@@H](NC(C)=O)[C@H]([C@H](O)[C@H](O)CO)O5)[C@H](O)[C@H](O[C@@H]5O[C@H](CO)[C@H](O)[C@H](O[C@]6(C(=O)[O-])C[C@H](O)[C@@H](NC(C)=O)[C@H]([C@H](O)[C@H](O)CO)O6)[C@H]5O)[C@H]4NC(C)=O)[C@H]3O)[C@H](O)[C@H]2O)[C@H](O)[C@H]1O)[C@H](O)/C=C/CCCCCCCCCCCCC
- CMP-N-acetyl-beta-neuraminate (MNXM1103953; chebi:57812), C20H29N4O16P, charge -2, SMILES CC(=O)N[C@H]1[C@H]([C@H](O)[C@H](O)CO)O[C@](OP(=O)([O-])OC[C@H]2O[C@@H](N3C=CC(N)=NC3=O)[C@H](O)[C@@H]2O)(C(=O)[O-])C[C@@H]1O
- a globoside MSGG (d18:1(4E)) (MNXM13384; chebi:140718), C62H105N3O36*, charge -1, SMILES [*]C(=O)N[C@@H](CO[C@@H]1O[C@H](CO)[C@@H](O[C@@H]2O[C@H](CO)[C@H](O[C@H]3O[C@H](CO)[C@H](O)[C@H](O[C@@H]4O[C@H](CO)[C@H](O)[C@H](O[C@@H]5O[C@H](CO)[C@H](O)[C@H](O[C@]6(C(=O)[O-])C[C@H](O)[C@@H](NC(C)=O)[C@H]([C@H](O)[C@H](O)CO)O6)[C@H]5O)[C@H]4NC(C)=O)[C@H]3O)[C@H](O)[C@H]2O)[C@H](O)[C@H]1O)[C@H](O)/C=C/CCCCCCCCCCCCC

The same reaction in each source database:
- Rhea 77679: a globoside MSGG (d18:1(4E)) + CMP-N-acetyl-beta-neuraminate = a globoside DSGG (d18:1(4E)) + CMP + H(+)
